# PPA2
Organism: Homo sapiens
Identifier: Q9H2U2
Protein name: Inorganic pyrophosphatase 2, mitochondrial

Regulation collected from pathway and interaction resources:
1. AR (Androgen receptor) regulates transcription of PPA2 [HTRIdb; PMID 20610535]

Intercellular roles and location: intracellular